# Potassium channel TASK-4 (gene KCNK17, UniProt Q8HZT2, BMDBP02663)

Organism: Bos taurus
Type: enzyme
General function: Inorganic ion transport and metabolism

## Associated metabolites
Potassium